Caption: Schematic representation of cholesterol and CoQ10 synthetic pathway. Dotted arrows are used where some of the intermediate products in the pathway have been omitted in the diagram. Site of Statin action is shown. Statin inhibits enzymes HMG CoA reductase which is written in bold italics.
Paper: Statins, Muscle Disease and Mitochondria. Radha Ramachandran, et al. J Clin Med. 2017 Aug;6(8):75. PMC5575577, F1
Pathway figure: Schematic representation of cholesterol and CoQ10 synthetic pathway
